MNXR158832: HMR 6607

Reaction: urate (MNXM1105965) = urate radical (MNXM162033)
Not balanced or not checked.
Compounds:
- urate (MNXM1105965; chebi:17775), C5H4N4O3, charge 0, SMILES O=C1NC(=O)C2=C(N1)NC(=O)N2
- urate radical (MNXM162033; chebi:89161)

The same reaction in each source database:
- BiGG HMR_6607 (HMR 6607): Urate C5H4N4O3 + Hydroxide ion HO = H2O H2O + Urate Radical
